HMGN3: innate immunity interactions
Curated in InnateDB. Organism: Homo sapiens.

VDR physically associates with HMGN3 (physical association). two hybrid, PMID 15604093